probable oxidoreductase (PA3256)

Organism: Pseudomonas aeruginosa PAO1
Location: Cytoplasmic Membrane
General function: oxidation-reduction process
Specific function: oxidoreductase activity, zinc ion binding

Gene Ontology:
Function: oxidoreductase activity; zinc ion binding
Process: oxidation-reduction process